Compound: 1-Phospho-alpha-D-galacturonate
KEGG compound C04037
Also called: D-Galacturonate 1-phosphate

## Properties
- Formula: C6H11O10P
- Exact mass: 274.0090
- Mol weight: 274.12

## Reactions
- ATP + D-Galacturonate <=> ADP + 1-Phospho-alpha-D-galacturonate (R01980, EC 2.7.1.44)
- UDP-D-galacturonate + Diphosphate <=> 1-Phospho-alpha-D-galacturonate + UTP (R02634, EC 2.7.7.-)
- 1-Phospho-alpha-D-galacturonate + H2O <=> D-Galacturonate + Orthophosphate (R12661, EC 3.1.3.-)

## Pathways
- Ascorbate and aldarate metabolism (map00053)
- Amino sugar and nucleotide sugar metabolism (map00520)
- Metabolic pathways (map01100)
- Biosynthesis of cofactors (map01240)
- Biosynthesis of nucleotide sugars (map01250)

## Cross-references
- PubChem: 6740
- ChEBI: 17543
- J-GLOBAL: J2.324.903K
